Organism: Homo sapiens
Assembly: Heterotrimer

Components:
- IFNA7 (Interferon alpha-7, UniProt P01567), 1 copy
- IFNAR1 (Interferon alpha/beta receptor 1, UniProt P17181), 1 copy
- IFNAR2 (Interferon alpha/beta receptor 2, UniProt P48551), 1 copy

Evidence: biological system reconstruction evidence based on paralogy evidence used in manual assertion (ECO:0005546)
References: PMID 30936491, PMID 23046138

Complex: Interferon alpha receptor-ligand complex, IFNA7 variant
Complex Portal accession: CPX-5997
Also called: Type I IFN receptor-ligand complex; Interferon alpha beta receptor-ligand complex; IFNAR complex; Type I interferon receptor-ligand complex

Receptor-ligand complex whose formation is triggered in response to viruses, bacteria or microbial nucleic acids to engage downstream signalling pathways that activate innate and adaptive immune responses. Following complex assembly TYK2 (P29597) and/or members of the JAK family of tyrosine-protein kinases are activated by reciprocal transphosphorylation. Subsequently, they phosphorylate several tyrosine residues in the membrane-distal, intracellular domains of IFNAR1 and IFNAR2, which, in turn, recruit further effector proteins that propagate downstream signalling.

Properties: There are three different types of IFNs (I-III), and the type I IFNs are the largest family. It can be divided into five classes (IFN-alpha, beta, epsilon, kappa and omega), of which IFN-alpha can be further divided into 12 subtypes (IFNA1,2,4,5,6,7,8,10,14,16,17,21). IFNAR1 and IFNAR2 are present as monomers at the plasma membrane of unstimulated cells. Upon stimulus induction (e.g. viral infection), type I IFNs bind IFNAR1 and IFNAR2 triggering the formation of an active signalling complex.

Gene Ontology: type I interferon signaling pathway (GO:0060337); type I interferon receptor activity (GO:0004905); cellular response to virus (GO:0098586); protein tyrosine kinase activity (GO:0004713)